Regulated entity: TRPV1
Type: protein
Organism: Homo sapiens
Identifier: Q8NER1
Protein name: Transient receptor potential cation channel subfamily V member 1

Curated causal relations that act on it:
1. CDK5 (Cyclin-dependent kinase 5) up-regulates the activity of TRPV1 by phosphorylation.
  Evidence (PMID 26894912; Homo sapiens): TNF-alpha overexpression increased Cdk5-mediated phosphorylation of TRPV1 at T407. These results suggest that the activation of Cdk5 by p35 enhances the response of TRPV1 to capsaicin, probably by phosphorylation of the channel [34].
2. PRKCB (Protein kinase C beta type) up-regulates the activity of TRPV1 by phosphorylation at Thr705 (WKLQRAItILDTEKS).
  Evidence (PMID 24920628; Homo sapiens, HEK-293 cell): PKCβII causes the downregulation of TRPV1 by phosphorylating the channel. The increased threonine phosphorylation was substantially reduced by mutating Thr705, showing that Thr705 is indeed a major PKCβII phosphorylation site.
3. PRKCE (Protein kinase C epsilon type) up-regulates the activity of TRPV1 by phosphorylation at Ser821 (YLRQFSGsLKPEDAE), Ser502 (YFLQRRPsMKTLFVD), Ser775 (EGVKRTLsFSLRSSR), Thr705 (WKLQRAItILDTEKS), Thr145 (QKSKKHLtDNEFKDP), Ser801 (VPLLREAsARDRQSA).
  Evidence (PMID 14523239; Chlorocebus aethiops, COS-7 cell): We found that mutation of S800 to alanine significantly reduced the PMA-induced enhancement of capsaicin-evoked currents and the direct activation of TRPV1 by PMA. Mutation of S502 to alanine reduced PMA enhancement of capsaicin-evoked currents, but had no effect on direct activation of TRPV1 by PMA. Conversely, mutation of T704 to alanine had no effect on PMA enhancement of capsaicin-evoked currents but dramatically reduced direct activation of TRPV1 by PMA.
  Evidence (PMID 11884385; Homo sapiens, HEK-293 cell): Direct phosphorylation of capsaicin receptor VR1 by protein kinase Cepsilon and identification of two target serine residues.   Patch clamp analysis of the point mutants where Ser or Thr residues were replaced with Ala in the total 16 putative phosphorylation sites showed that two Ser residues, Ser(502) and Ser(800) were involved in the potentiation of the capsaicin-evoked currents by either PMA or ATP.
  Evidence (PMID 14523239; in vitro): We found that mutation of S800 to alanine significantly reduced the PMA-induced enhancement of capsaicin-evoked currents and the direct activation of TRPV1 by PMA. Mutation of S502 to alanine reduced PMA enhancement of capsaicin-evoked currents, but had no effect on direct activation of TRPV1 by PMA. Conversely, mutation of T704 to alanine had no effect on PMA enhancement of capsaicin-evoked currents but dramatically reduced direct activation of TRPV1 by PMA.   Edman sequencing and scintillation counting delineated T144 as the in vitro PKC phosphorylation site
4. SB-705498 (chemical) down-regulates TRPV1 by chemical inhibition.
  Evidence (Other; Homo sapiens; Selleck)
5. PTPN6 (Tyrosine-protein phosphatase non-receptor type 6) down-regulates the activity of TRPV1 by dephosphorylation.
  Evidence (PMID 25790452; Rattus norvegicus): Shp-1 dephosphorylates TRPV1 in dorsal root ganglion neurons and alleviates CFA-induced inflammatory pain in rats. These results suggested that Shp-1 dephosphorylated and inhibited TRPV1 in DRG neurons, contributing to maintain thermal nociceptive thresholds in normal rats, and as a compensatory mechanism, Shp-1 increased in DRGs of rats with CFA-induced inflammatory pain, which was involved in protecting against excessive thermal hyperalgesia.